Organism: Rattus norvegicus
Assembly: Heterodimer

Components:
- Ccnb1 (G2/mitotic-specific cyclin-B1, UniProt P30277), 1 copy
- Cdk1 (Cyclin-dependent kinase 1, UniProt P39951), 1 copy

EC: 2.7.11.22, 2.7.11.23
Evidence: biological system reconstruction evidence based on orthology evidence used in manual assertion (ECO:0005544)

Complex: Cyclin B1-CDK1 complex
Complex Portal accession: CPX-2072
Also called: Cyclin B1: CDC2 complex; Maturation promoting factor; MPF

Required for G2 to M phase transition of the mitotic cell cycle. Complex formation enables substrate binding to the kinase, leads to a rearrangement of the catalytic site and exposes Thr-161 of CDK1 for phosphorylation and subsequent activation.

Gene Ontology: cyclin B1-CDK1 complex (GO:0097125); G2/M transition of mitotic cell cycle (GO:0000086)